Miconazole
Bos taurus, Comparative Toxicogenomics Database, MeSH D008825

Miconazole results in decreased activity of protein:
- ADCY1 (PMID 30607468)
